BRAF: innate immunity interactions
Curated in InnateDB. Organism: Homo sapiens.

BRAF interacts with MAP2K1 (physical association). gst pull down, PMID 15485920; two hybrid, PMID 8621729; enzymatic study, PMID 20212043; enzymatic study, PMID 16810323; anti bait coimmunoprecipitation, PMID 23934108
BRAF interacts with RHEB (physical association). coimmunoprecipitation, kidney cell line, PMID 15150271; anti tag coimmunoprecipitation, ovary cell line, PMID 12214276
BRAF physically interacts with HRAS (physical interaction). two hybrid, PMID 10545207; anti tag coimmunoprecipitation, kidney cell line, PMID 16803888; two hybrid, PMID 8668348; two hybrid, PMID 9154803; pull down, PMID 7706312; nuclear magnetic resonance, PMID 24441586
BRAF physically interacts with RAF1 (physical interaction). anti tag coimmunoprecipitation, kidney cell line, PMID 16803888; coimmunoprecipitation, PMID 15035987; anti bait coimmunoprecipitation, PMID 20130576; anti bait coimmunoprecipitation, PMID 23934108
Complex of 3 interactors (physical association). anti tag coimmunoprecipitation, embryonic kidney cell line, PMID 18332145
Complex of 4 interactors (physical association). anti tag coimmunoprecipitation, embryonic kidney cell line, PMID 18332145
RB1 physically interacts with BRAF (physical interaction). gst pull down, PMID 15485920